An enzyme

[Reaction]
Eliminative cleavage of alginate to give oligosaccharides with 4-deoxy-alpha-L-erythro-hex-4-enuronosyl groups at their non-reducing ends and alpha-L-guluronate at their reducing end.

[Reactions in KEGG]
(Alginate)n <=> Oligouronide with 4-deoxy-alpha-L-erythro-hex-4-enopyranuronosyl group (R03706)

[Pathways]
Fructose and mannose metabolism (map00051)
Metabolic pathways (map01100)

The enzyme described above: guluronate-specific alginate lyase
EC 4.2.2.11
Class: Lyases > Carbon-oxygen lyases > Acting on polysaccharides
Systematic name: alginate alpha-L-guluronate---uronate lyase
Also called: alginase II; guluronate lyase; L-guluronan lyase; L-guluronate lyase; poly-alpha-L-guluronate lyase; polyguluronate-specific alginate lyase; poly(alpha-L-1,4-guluronide) exo-lyase; poly(alpha-L-guluronate) lyase; poly[(1->4)-alpha-L-guluronide] exo-lyase

[Comment]
The enzyme catalyses the degradation of alginate by a beta-elimination reaction. It cleaves the (1->4) bond between alpha-L-guluronate and either alpha-L-guluronate or beta-D-mannuronate, generating oligosaccharides with 4-deoxy-alpha-L-erythro-hex-4-enuronosyl groups at their non-reducing ends and alpha-L-guluronate at the reducing end. Depending on the composition of the substrate, the enzyme produces oligosaccharides ranging from two to six residues, with preference for shorter products. cf. EC 4.2.2.3, mannuronate-specific alginate lyase.

[History]
EC 4.2.2.11 created 1990, modified 2015

[References]
Boyd J and Turvey JR. Isolation of poly-alpha-L-guluronate lyase from Klebsiella aerogenes. Carbohydr Res 57:163-71 (1977) PMID:332364
Davidson IW et al. Purification and properties of an alginate lyase from a marine bacterium. Biochem J 159:707-13 (1976) PMID:1008828
